MNXR139137: (5-L-Glutamyl)-L-amino-acid 5-glutamyltransferase (cyclizing) Glutathione metabolism

Reaction: 5-oxo-L-proline + L-cysteine = gamma-L-glutamyl-L-cysteine
Mass and charge balanced.
EC numbers: 2.3.2.4 (Transferred entry: 4.3.2.9); 4.3.2.9 (gamma-glutamylcyclotransferase)

The same reaction in each source database:
- BiGG r0568 ((5-L-Glutamyl)-L-amino-acid 5-glutamyltransferase (cyclizing) Glutathione metabolism): L-Cysteine + 5-Oxoproline = Gamma-L-Glutamyl-L-cysteine
- KEGG R02743 (gamma-L-glutamyl-L-cysteine gamma-glutamyl cyclotransferase (5-oxoproline-forming)): gamma-L-Glutamyl-L-cysteine <=> 5-Oxoproline + L-Cysteine
- ModelSEED rxn01981 ((5-L-Glutamyl)-L-amino-acid 5-glutamyltransferase (cyclizing); R02743): gamma-Glutamylcysteine = L-Cysteine + 5-Oxoproline
- VMH r0568: gamma-L-Glutamyl-L-cysteine => L-cysteine + 5-oxoprolinate
